Heterologous Expression of Genes Related L–Malic acid Metabolism in Saccharomyces uvarum on Flavor Substances Production in Wine
Effects of Heterologous Expression of Genes Related L–Malic acid Metabolism in Saccharomyces uvarum on Flavor Substances Production in Wine. Ping Li, et al. Foods. 2024 Jul;13(13). PMC11241653, F8

Metabolic pathways of higher alcohols in yeast
